galnt11 (ZFIN:ZDB-GENE-060929-998)
GO-CAM causal activity model. Organism: Danio rerio.

Annotated activities:
- galnt11 acts causally upstream of or within determination of left/right symmetry [mutant phenotype: PMID 29843777]